Pathway: biphenyl degradation
Organism: Comamonas testosteroni (Pseudomonas testosteroni)

Class: Xenobiotic degradation

Sub-pathway: 2-hydroxy-2,4-pentadienoate and benzoate from biphenyl
Step 1 of 4: Biphenyl dioxygenase subunit alpha, gene bphA, UniProt Q46372, EC 1.14.12.18
  biphenyl + NADH + O2 + H(+) = (2R,3S)-3-phenylcyclohexa-3,5-diene-1,2-diol + NAD(+) [RHEA:18165]
  Cofactors: [2Fe-2S] cluster, Fe cation
Step 1 of 4: Biphenyl dioxygenase subunit beta, gene bphE, UniProt Q46373, EC 1.14.12.18
  biphenyl + NADH + O2 + H(+) = (2R,3S)-3-phenylcyclohexa-3,5-diene-1,2-diol + NAD(+) [RHEA:18165]
  Function: The beta subunit may be responsible for the substrate specificity of the enzyme.
Step 2 of 4: Cis-2,3-dihydrobiphenyl-2,3-diol dehydrogenase, gene bphB, UniProt Q46381, EC 1.3.1.56
  (2R,3S)-3-phenylcyclohexa-3,5-diene-1,2-diol + NAD(+) = biphenyl-2,3-diol + NADH + H(+) [RHEA:17033]
Step 4 of 4: 2-hydroxy-6-oxo-6-phenylhexa-2,4-dienoate hydrolase, gene bphD, UniProt Q59324, EC 3.7.1.8
  2,6-dioxo-6-phenylhexa-3-enoate + H2O = 2-oxopent-4-enoate + benzoate + H(+) [RHEA:17161]
  Function: Catalyzes an unusual C-C bond hydrolysis of 2-hydroxy-6-oxo-6-phenylhexa-2,4-dienoic acid (HOPDA) to produce benzoic acid and 2-hydroxy-2,4-pentadienoic acid (HPD).
  Evidence for the pathway: by sequence model
